Organism: Haemophilus influenzae (strain 86-028NP)

Sub-pathway: dUMP from dCTP (dUTP route)
Step 1 of 2: dCTP deaminase, gene dcd (NTHI0219), UniProt Q4QP54, EC 3.5.4.13
  dCTP + H2O + H(+) = dUTP + NH4(+) [RHEA:22680]
  Evidence for the pathway: by sequence model
Step 2 of 2: Deoxyuridine 5'-triphosphate nucleotidohydrolase, gene dut (NTHI1127), UniProt Q4QLV3, EC 3.6.1.23
  dUTP + H2O = dUMP + diphosphate + H(+) [RHEA:10248]
  Cofactors: Mg(2+)
  Evidence for the pathway: by sequence model

Pathway: dUMP biosynthesis (pyrimidine metabolism) in Haemophilus influenzae (strain 86-028NP).
